Arsenic
Xenopus laevis, Comparative Toxicogenomics Database, MeSH D001151

Arsenic results in increased expression of mRNA:
- HSP70 (PMID 12513685)
